Pathway figure: Schematic diagram illustrating some of the major abnormalities related to sensitized D1R-signaling and associated to LID
Paper: L-DOPA-Induced Dyskinesia and Abnormal Signaling in Striatal Medium Spiny Neurons: Focus on Dopamine D1 Receptor-Mediated Transmission. Michael Feyder, et al. Front Behav Neurosci. 2011;5:71. PMC3199545, F1
Automatic matches of the figure's words to Homo sapiens gene names (unchecked): BDNF, PDYN, ARC

Caption: Schematic diagram illustrating some of the major abnormalities related to sensitized D1R-signaling and associated to LID. In PD, the loss of striatal dopamine leads to sensitization of D1Rs on the striatonigral MSNs of the direct pathway. Emerging evidence indicates that, if persistent, this phenomenon results in the appearance of dyskinesia. D1R sensitization may be caused by augmented D1R expression at the cell surface. Chronic administration of l-DOPA promotes the release of BDNF from corticostriatal neurons, leading to activation of TrκB receptors and increased expression of D3Rs, specifically in striatonigral MSNs. Direct interaction with D3Rs is likely to increase the levels of membrane-bound D1Rs, thereby exacerbating D1R sensitization and dyskinetic behavior. In line with this possibility, D3R antagonists have been found to counteract LID in experimental models of PD. Sensitized D1R transmission may also be caused by increased levels of adenylyl cyclase 5 (AC 5) in striatonigral MSNs. Increased responsiveness of the D1R/Gαolf/AC5 machinery to l-DOPA results in augmented synthesis of cAMP and hyper-activation of PKA and DARPP-32. Pharmacological inhibition of PKA, or genetic inactivation of DARPP-32 have been shown to reduce LID. Abnormal PKA/DARPP-32 signaling increases the phosphorylation of GluR1. This effect promotes the excitability of MSNs and may participate in the loss of corticostriatal LTD and depotentiation associated to LID. Sensitized D1R-mediated transmission leads also to activation of ERK, which controls transcriptional and translational processes. Both pharmacological and genetic suppression of ERK signaling counteracts the development and expression of LID. In the nucleus, PKA/DARPP-32 and ERK/MSK1 signaling leads to phosphorylation of CREB and histone H3, and increased expression of immediate early genes and prodynorphin. Reduced expression/activity of ΔfosB efficiently counteracts LID. Activation of ERK promotes mTORC1-dependent signaling, thereby accelerating mRNA translation. Blockade of mTORC1 with rapamycin has been found to attenuate the development of LID. Red color indicates receptors or signaling components whose targeting reduces LID. See text for abbreviations.
